One subsystem of iLB1027_lipid, a genome-scale metabolic model of Phaeodactylum tricornutum CCAP 1055/1: 13 reactions and 13 genes.

1. Presqualene-diphosphate synthase, EC 2.5.1.103, 2.5.1.96, 2.5.1.21
   2 Farnesyl diphosphate → Diphosphate + Presqualene diphosphate  (cytosol)
   Genes: Phatr3_EG02290

2. Squalene synthase, EC 1.3.1.96, 2.5.1.21
   H+ + Nicotinamide adenine dinucleotide phosphate - reduced + Presqualene diphosphate → Nicotinamide adenine dinucleotide phosphate + Diphosphate + Squalene  (cytosol)
   Genes: Phatr3_EG02290

3. Squalene monooxygenase, EC 1.14.13.132, 1.14.99.7, 1.14.14.17
   H+ + Nicotinamide adenine dinucleotide phosphate - reduced + O2 + Squalene → S Squalene 2 3 epoxide + H2O + Nicotinamide adenine dinucleotide phosphate  (cytosol)
   Genes: PHATRDRAFT_49644

4. Cycloartenol synthase, EC 5.4.99.8
   S Squalene 2 3 epoxide ⇌ Cycloartenol  (cytosol)
   Genes: Phatr3_EG02293

5. Cycloartenol 24-C-methyltransferase, EC 2.1.1.41, 2.1.1.142
   S-Adenosyl-L-methionine + Cycloartenol → S-Adenosyl-L-homocysteine + H+ + 24-Methylenecycloartanol  (cytosol)
   Genes: PHATRDRAFT_10824

6. Methylenecycloartenol oxidase
   3 H+ + 24-Methylenecycloartanol + 3 Nicotinamide adenine dinucleotide phosphate - reduced + 3 O2 → CO2 + Cycloeucalenol + 4 H2O + 3 Nicotinamide adenine dinucleotide phosphate  (cytosol)
   Genes: PHATRDRAFT_10852 and PHATRDRAFT_48864 and PHATRDRAFT_12043

7. Cycloeucalenol cycloisomerase, EC 5.5.1.9
   Cycloeucalenol ⇌ Obtusifoliol  (cytosol)
   Genes: PHATRDRAFT_49447

8. Obtusifoliol,NADPH:oxygen oxidoreductase (14-methyl cleaving), EC 1.14.13.70
   2 H+ + 3 Nicotinamide adenine dinucleotide phosphate - reduced + 3 O2 + Obtusifoliol → Formate + 4 H2O + 4alpha-Methyl-5alpha-ergosta-8,14,24(28)-trien-3beta-ol + 3 Nicotinamide adenine dinucleotide phosphate  (cytosol)
   Genes: PHATRDRAFT_31339

9. 4alpha-methyl-5alpha-ergosta-8,14,24(28)-trien-3beta-ol reductase, EC 1.3.1.70
   H+ + 4alpha-Methyl-5alpha-ergosta-8,14,24(28)-trien-3beta-ol + Nicotinamide adenine dinucleotide phosphate - reduced ⇌ 4alpha-Methylfecosterol + Nicotinamide adenine dinucleotide phosphate  (cytosol)
   Genes: PHATRDRAFT_48260

10. Episterol desaturase
   Episterol + H+ + Nicotinamide adenine dinucleotide phosphate - reduced + O2 → 5-Dehydroepisterol + 2 H2O + Nicotinamide adenine dinucleotide phosphate  (cytosol)
   Genes: PHATRDRAFT_14208

11. Dehydroepisterol desaturase (C-22 sterol desaturase)
   5-Dehydroepisterol + Nicotinamide adenine dinucleotide phosphate → Ergosta 5 7 22 24 28 tetraen 3beta ol + H+ + Nicotinamide adenine dinucleotide phosphate - reduced  (cytosol)
   Genes: PHATRDRAFT_51757

12. 5,7,22,24(28)-Ergostatetraenol reductase (delta24(24(1))-sterol reductase)
   Ergosta 5 7 22 24 28 tetraen 3beta ol + H+ + Nicotinamide adenine dinucleotide phosphate - reduced → Ergosterol + Nicotinamide adenine dinucleotide phosphate  (cytosol)
   Genes: PHATRDRAFT_48260

13. Brassicasterol synthesis
   Ergosterol + H+ + Nicotinamide adenine dinucleotide phosphate - reduced → Brassicasterol + Nicotinamide adenine dinucleotide phosphate  (cytosol)
   Genes: PHATRDRAFT_30461 and PHATRDRAFT_51757

Genes: Phatr3_EG02293, PHATRDRAFT_49447, PHATRDRAFT_31339, Phatr3_EG02290, PHATRDRAFT_48260, PHATRDRAFT_10852, PHATRDRAFT_48864, PHATRDRAFT_12043, PHATRDRAFT_14208, PHATRDRAFT_51757, PHATRDRAFT_30461, PHATRDRAFT_49644, PHATRDRAFT_10824

Subsystem: Biosynthesis of steroids: Steroid synthesis